N(7)-methylguanine-tRNA biosynthesis in Synechococcus sp. (strain ATCC 27144 / PCC 6301 / SAUG 1402/1) (Anacystis nidulans)

Class: tRNA modification

Member: tRNA (guanine-N(7)-)-methyltransferase, gene trmB (syc1155_d), UniProt Q5N2X5, EC 2.1.1.33
  guanosine(46) in tRNA + S-adenosyl-L-methionine = N(7)-methylguanosine(46) in tRNA + S-adenosyl-L-homocysteine [RHEA:42708]
  Function: Catalyzes the formation of N(7)-methylguanine at position 46 (m7G46) in tRNA.
  Evidence for the pathway: by sequence model
